Pathway figure: Notch–EGFR crosstalk in TNBC
Paper: Notch-EGFR/HER2 Bidirectional Crosstalk in Breast Cancer. Andrew T. Baker, et al. Front Oncol. 2014;4:360. PMC4264417, Figure 3
Candidate Homo sapiens genes, from OCR of the figure and alias matching: EGF, EGFR, NOTCH1

Caption: Notch–EGFR crosstalk in TNBC. Dong et al. ascertained a form of crosstalk between EGFR and Notch receptors that enabled resistance to EGFR targeted therapy, gefitinib, in TNBC cells. It is proposed that EGFR targeted resistance occurs by Notch-1-mediated activation of the AKT pathway. Notch–EGFR crosstalk facilitates an increase in serine-473 residue phosphorylation of AKT, which allows TNBC cells to survive EGFR targeted treatments. Dual inhibition of EGFR via the tyrosine kinase inhibitor (TKI) gefitinib and the Notch pathway by GSIs, N-[N- (3,5-difluorophenacetyl)-l-alanyl]-S-phenylglycine t-butyl ester (DAPT) in vitro, and compound E in vivo, are synergistically lethal to TNBC tumorigenesis.
